Level of organisation: Tissue
Organ: hypothalamus
Component: object prostaglandin E2 (CHEBI:15551), action decreased
Upstream events: Inhibition, Cyclooxygenase activity
Downstream events: Reduced, Gonadotropin releasing hormone, hypothalamus

Name: Reduced, Prostaglandin E2 concentration, hypothalamus
Key event 687, AOP-Wiki

Part of:
- Cyclooxygenase inhibition leading to reproductive dysfunction via interference with meiotic prophase I /metaphase I transition (AOP 102, as key event)
- Cyclooxygenase inhibition leading to reproductive dysfunction via interference with spindle assembly checkpoint (AOP 103, as key event)